SIM1 (SIM bHLH transcription factor 1)
Homo sapiens, CollecTRI

Content: signed transcription factor to target gene interactions collected from curated and text-mined resources

Repressed targets (1):
- AHR (aryl hydrocarbon receptor): GEREDB; PMID 9020169

Targets with no sign in the literature, counted as activated by default (3):
- OXT (oxytocin/neurophysin I prepropeptide): GEREDB; PMID 20220015
- ARNT2 (aryl hydrocarbon receptor nuclear translocator 2): ExTRI; PMID 17826745
- EPO (erythropoietin): ExTRI; PMID 11782478
